Organism: Homo sapiens
Source: CellPhoneDB, receptor class

Members (6):
CXCR1, CXCR2, CXCR3, CXCR4, CXCR5, CXCR6

Category: chemokine_receptor_cxcr